Src Homology Region 2 Domain-Containing Phosphatase-2 (SHP-2) targeting on melanoma cells
Oncogenic Tyrosine Phosphatases: Novel Therapeutic Targets for Melanoma Treatment. Elisa Pardella, et al. Cancers (Basel). 2020 Oct;12(10):2799. PMC7599540, F4

Effects of Src Homology Region 2 Domain-Containing Phosphatase-2 (SHP-2) targeting on melanoma cells. Left: SHP-2 has a key role in promoting the proliferation and survival of melanoma cells. SHP-2 dephosphorylates RasGAP, an inhibitor of Ras. Therefore, SHP-2, by activating Ras, promotes the RAS/RAF/ERK1/2 pathway, which sustains melanoma cell proliferation. Right: SHP-2 dephosphorylates GRB2-associated-binding protein 1 (GAB1), which releases PI3K, promoting activation of the PI3K/AKT pathway, melanoma cell growth, and survival. NSC-87877 and SHP099 inhibit SHP-2, impairing melanoma cell proliferation. SHP-2 also has an important role in regulating signaling activated by IFN-α2b. SHP-2 dephosphorylates STAT1, hindering its dimerization and its migration into the nucleus, where it stimulates the transcription of several genes, resulting in melanoma cell growth arrest. Overexpression of SHP-2 in melanoma cells blunts the response to IFN-α, favoring melanoma cell survival and dissemination. SSG, SPI-112, and TPI-1a4 are potent inhibitors of SHP-2, enhancing the anti-proliferative activity of IFN-α.

Candidate Homo sapiens genes, from OCR of the figure and alias matching: EGF, HGF, IFNR
Candidate Mus musculus genes, from OCR of the figure and alias matching: Egf, Hgf, ras
